Reaction: H2O + 2-Aminobenzoyl-KLGFSKQ-N-(2,4-dinitrophenyl)ethylenediamine <-> FSKQ-N-(2,4-dinitrophenyl)ethylenediamine + 2-Aminobenzoyl-KLG (SABIO-RK)
MetaNetX Reaction: MNXR130633

Trypanosoma cruzi: cruzipain (EC 3.4.22.51).
  - H2O + 2-Aminobenzoyl-KLGFSKQ-N-(2,4-dinitrophenyl)ethylenediamine => 2-Aminobenzoyl-KLG + FSKQ-N-(2,4-dinitrophenyl)ethylenediamine; rate law Michaelis-Menten; recombinant; pH 6.5, 30 °C; kcat 5.6 s^-1, Km(2-Aminobenzoyl-KLGFSKQ-N-(2,4-dinitrophenyl)ethylenediamine) 1.14e-05 M, kcat/Km(2-Aminobenzoyl-KLGFSKQ-N-(2,4-dinitrophenyl)ethylenediamine) 4.91e+05 M^-1 s^-1